Relations of Homo sapiens NLK in Comparative Toxicogenomics Database, through Pathway Commons
Pathway Commons computed the links between genes from records about chemicals. Many just mean that two genes share a chemical or a treatment in the cited papers.

NLK is affected by (-)-epigallocatechin 3-gallate [PMID 22079256]; 2,3,7,8-tetrachlorodibenzodioxine [PMID 20106945, 21632981, 33387578]; Arsenic [PMID 25304211]; CGP 52608 [PMID 28238834]; aflatoxin B1 [PMID 27153756]; benzo[a]pyrene [PMID 27901495]; bisphenol A [PMID 29275510, 31601247, 34947998]; cadmium atom [PMID 35301059]; cisplatin [PMID 27594783]; cobalt dichloride [PMID 19320972]; copper(II) oxide [PMID 22077320]; crocidolite asbestos [PMID 29279043, 29523930]; doxorubicin [PMID 29803840]; formaldehyde [PMID 20655997]; hydrogen peroxide [PMID 18951874]; lead(0) [PMID 19921347]; methylmercury chloride [PMID 28001369]; paracetamol [PMID 22230336, 33387578]; phenobarbital [PMID 19159669, 23091169]; potassium chromate [PMID 22079256]; quercetin [PMID 21632981]; silver molecular entity [PMID 29703973]; sunitinib [PMID 31533062]; testosterone enanthate [PMID 17440010]; theophylline [PMID 18951874].
NLK is affected by trichostatin A [PMID 24935251, 26272509].
NLK is in a complex with RORA.